References for The Potassium Channel Regulatory Protein Sup-10 (Sup-10) Family (TC 8.A.119)

de la Cruz, I.P., J.Z. Levin, C. Cummins, P. Anderson, and H.R. Horvitz. (2003). sup-9, sup-10, and unc-93 may encode components of a two-pore K+ channel that coordinates muscle contraction in Caenorhabditis elegans. J. Neurosci. 23: 9133-9145.